Autophagic proteins
Autophagic proteins. Yang Jin, et al. Autophagy. 2012 Mar 1;8(3):426-428. PMC3337844, F1

Figure 1. Schematic of the proposed pathways. Hyperoxia increases cellular reactive oxygen species (ROS) production which promotes the expression and activation of LC3B, through a pathway dependent on c-Jun-NH2-terminal kinase (JNK). We describe dynamic interactions between LC3B and the apoptotic regulator Fas. The interactions of LC3B and Fas depend on phospho-caveolin-1. LC3B provides transient cytoprotection against hyperoxia by sequestering Fas. This association precludes formation of the death-inducing signaling complex (DISC), which consists of Fas, Fas-associated death domain protein (FADD) and caspase-8. The balance between LC3B-cav-1-Fas complex formation determines cell fate.

Possible Homo sapiens genes, matched automatically to the figure's text: CAV1, FAS, FADD
